MNXR168811: reaction in the MetaNetX namespace

Reaction: reduced [NADPH--hemoprotein reductase] + cholesterol + O2 = oxidized [NADPH--hemoprotein reductase] + (22R)-hydroxycholesterol + H2O
Not balanced or not checked.
Compounds:
- reduced [NADPH--hemoprotein reductase] (MNXM1090405; rheaG:11964)
- cholesterol (MNXM726122; chebi:16113), C27H46O, charge 0, SMILES CC(C)CCC[C@@H](C)[C@H]1CC[C@H]2[C@@H]3CC=C4C[C@@H](O)CC[C@]4(C)[C@H]3CC[C@]12C
- O2 (MNXM735438; chebi:15379), O2, charge 0, SMILES O=O
- oxidized [NADPH--hemoprotein reductase] (MNXM1090406; rheaG:11965)
- (22R)-hydroxycholesterol (MNXM90173; chebi:67237), C27H46O2, charge 0, SMILES CC(C)CC[C@@H](O)[C@@H](C)[C@H]1CC[C@H]2[C@@H]3CC=C4C[C@@H](O)CC[C@]4(C)[C@H]3CC[C@]12C
- H2O (WATER; mnx:WATER), H2O, charge 0, SMILES [H]O[H]

The same reaction in each source database:
- Rhea 46140: cholesterol + reduced [NADPH--hemoprotein reductase] + O2 = (22R)-hydroxycholesterol + oxidized [NADPH--hemoprotein reductase] + H2O + H(+)
